TENM2+FLRT1
Organism: Homo sapiens

Receptors in cell-cell communication lists:
- ADGRL1 (Adhesion G protein-coupled receptor L1): listed by CellChatDB v2, CellPhoneDB v5; ADGRL signalling; cell-cell contact; Signaling by Fibronectin; ligand-receptor; PMID 25728924, 34022279, 27091502, 35907405